Level of organisation: Molecular
Cell type: eukaryotic cell
Component: process hydrogen peroxide biosynthetic process (GO:0050665), object hydrogen peroxide (CHEBI:16240), action decreased
Upstream events: Decreased, Glucose oxidase enzyme activity
Downstream events: Reduced, Antiseptic incorporated in food

Name: Decreased, Hydrogen peroxide production
Key event 579, AOP-Wiki

Part of:
- Decrease Glucose oxidase activity contributes to reduction of antiseptic in food and leads to colony loss/failure (AOP 86, as key event)